CLDN24 (Homo sapiens): relations recorded in Comparative Toxicogenomics Database

CLDN24 is affected by Lactic Acid [PMID 30851411]; sunitinib [PMID 31533062].